Transcription factor: Lmo7 (LIM domain only 7)
Species: Mus musculus
Database: TRRUST v2
Content: regulatory links found by sentence-based text mining and checked by hand

Targets, direction not stated (3):
- Myf5 (myogenic factor 5): PMID 21525034
- Myod1 (myogenic differentiation 1): PMID 21525034
- Pax3 (paired box 3): PMID 21525034
